Glycolysis in Priestia megaterium (strain ATCC 12872 / QMB1551) (Bacillus megaterium)

Class: Carbohydrate degradation

Sub-pathway: pyruvate from D-glyceraldehyde 3-phosphate
Step 3 of 5: 2,3-bisphosphoglycerate-independent phosphoglycerate mutase, gene gpmI (BMQ_5047), UniProt D5DVF4, EC 5.4.2.12
  (2R)-2-phosphoglycerate = (2R)-3-phosphoglycerate [RHEA:15901]
  Cofactors: Mn(2+)
  Function: Essential for rapid growth and for sporulation. Catalyzes the interconversion of 2-phosphoglycerate and 3-phosphoglycerate.
  Evidence for the pathway: by sequence model
